Category: Sera of cancer patients with a wide variety of cancers
Organism: Homo sapiens
Source: UniProt tissue, tissue

Members (2):
ENOX1, ENOX2